Organism: Mus musculus

Receptors in cell-cell communication lists:
Scara5 (Scavenger receptor class A member 5): listed by ConnectomeDB2025; inferred from the human pair; PMID 32907880

Ligand: Ftl1
Protein name: Ferritin light chain 1